MNXR138552: Lipase

Reaction: 2-Acylglycerol + H2O = R total 2 position + glycerol
Not balanced or not checked.
Compounds:
- 2-Acylglycerol (MNXM734331; keggC:C02112), C4H7O4*, charge 0, SMILES [*]C(=O)OC(CO)CO
- H2O (WATER; mnx:WATER), H2O, charge 0, SMILES [H]O[H]
- R total 2 position (MNXM739609; biggM:Rtotal2), CO2*, charge -1, SMILES [*]C(=O)[O-]
- glycerol (MNXM89612; chebi:17754), C3H8O3, charge 0, SMILES OCC(O)CO

The same reaction in each source database:
- BiGG LPS3 (Lipase): Glycerol + H+ + R total 2 position = H2O H2O + Monoacylglycerol 2 (homo sapiens)
- BiGG LPS3e (Lipase, extracellular): Glycerol + H+ + R total 2 position = H2O H2O + Monoacylglycerol 2 (homo sapiens)
